EC 3.4.24.71: endothelin-converting enzyme 1 (BRENDA) (part 1 of 3)
Reaction: Hydrolysis of the -Trp21-/-Val- bond in big endothelin to form endothelin 1
Class: Hydrolases > Acting on peptide bonds (peptidases) > Metalloendopeptidases
Synonyms: More, Endothelin-converting enzyme, ECE-1, endothelin-converting-enzyme-1, sECE, endothelin-converting enzyme-1, solECE-1, ECE, ECE-3, endothelin-converting enzyme 1, hECE-1, endothelin converting enzyme, ET converting enzyme, endothelin converting enzyme-1, ECE1, endothelin-converting enzyme I, endothelin-converting enzyme 1 (ECE-1), ECE-1b

Takahashi, M.; Matsushita, Y.; Iijima, Y.; Tanzawa, K. Purification and characterization of endothelin-converting enzyme from rat lung (1993), J. Biol. Chem., 268, 21394-21398.
Organisms: Rattus norvegicus
Natural substrates and products: Big endothelin 1 + H2O -> ? (key enzyme in endothelin production, generates potent vasoconstrictor endothelin from its inactive precursor)
Substrates and products: big endothelin-2 + H2O -> ?; big endothelin-3 + H2O -> endothelin-3 + ?; Human big endothelin 1 + H2O -> Endothelin 1 + big endothelin 1(21-38) (best substrate); Human big endothelin 2 + H2O -> ? (hydrolysis at 25% the rate of big endothelin1); Human big endothelin 3 + H2O -> ? (hydrolysis at 50% the rate of big endothelin1)
Metals and ions: neutral metalloendopeptidase
Inhibitors (-): 1,10-phenanthroline; EDTA; no inhibition by thiorphan, captopril; phosphoramidon
KM: 0.0002 mM for Big endothelin-1; 0.00027 mM for big endothelin-3; 0.00046 mM for big endothelin-2
Specific activity: 0.00127 µmol/min/mg
Localisation: membrane; microsome
Source tissue: lung (lung enzyme is similar to that of endothelial cells)
Subunits: monomer (1 * 130000, SDS-PAGE)
Molecular weight: 130000 Da (1 * 130000, SDS-PAGE); 170000-190000 Da (rat, FPLC gel filtration)
pH optimum: 6.6-6.8
pH range: 6.5-7.2 (active in a narrow range)
Temperature optimum: 37 °C (assay at)

Shimada, K.; Takahashi, M.; Tanzawa, K. Cloning and functional expression of endothelin-converting enzyme from rat endothelial cells (1994), J. Biol. Chem., 269, 18275-18278.
Organisms: Rattus norvegicus
Substrates and products: Human big endothelin 1 + H2O -> Endothelin 1 + big endothelin 1(21-38) (best substrate)
Metals and ions: Zinc (zinc metalloproteinase, zinc-binding domain)
Inhibitors (-): no inhibition by thiorphan, captopril; phosphoramidon
Localisation: membrane
Source tissue: endothelium (vascular)
Post-translational modification: glycoprotein (highly glycosylated with 10 possible N-linked glycosylated sites)
Subunits: monomer (1 * 86000, deglycosylated enzyme, SDS-PAGE)
Molecular weight: 85520 Da (rat, deduced from nucleotide sequence); 86000 Da (1 * 86000, deglycosylated enzyme, SDS-PAGE)
Temperature optimum: 37 °C (assay at)
Cloning: expressed in COS-cells; rat

Xu, D.; Emoto, N.; Giaid, A.; Slaughter, C.; Kaw, S.; deWit, D.; Yanagisawa, M. ECE-1: a membrane-bound metalloprotease that catalyzes the proteolytic activation of big endothelin-1 (1994), Cell, 78, 473-485.
Organisms: Bos taurus
Substrates and products: Human big endothelin 1 + H2O -> Endothelin 1 + big endothelin 1(21-38) (best substrate); Human big endothelin 1 + H2O -> Endothelin 1 + big endothelin 1(21-38) (cleavage site: Trp21-Val22); Human big endothelin 2 + H2O -> ? (hydrolysis at about 40% the rate of big endothelin1); Human big endothelin 3 + H2O -> ? (hydrolysis at about 30% the rate of big endothelin1); Human big endothelin 3 + H2O -> ? (big endothelin 3(1-41)amide); no substrate is the big endothelin 1(1-31) fragment
Inhibitors (-): 1,10-phenanthroline; EDTA (0.03 mM, Zn2+ restores, Cu2+, Co2+, Mn2+ or Fe2+ partially restores, not Ca2+ or Mg2+); FR901533 (specific ECE-1 inhibitor, in vitro not in vivo); leupeptin, chymostatin, pepstatin A, E-64, p-chloromercuriphenylsulfonic acid, N-ethylmaleimide or 4-amidinophenylmethyl sulfonylfluoride; no inhibition by thiorphan, captopril; phosphoramidon (0.1 mM, in vivo and in vitro)
Localisation: membrane (integral membrane protein)
Source tissue: adrenal cortex; endothelium (vascular); tissue distribution of mRNA
Post-translational modification: glycoprotein
Subunits: monomer (1 * 126000, SDS-PAGE)
Molecular weight: 85610 Da (bovine, deduced from nucleotide sequence); 126000 Da (1 * 126000, SDS-PAGE)
pH optimum: 6.8
pH range: 5.8-7.8 (about half-maximal activity at pH 5.8 and 7.8)
Temperature optimum: 37 °C (assay at)
Cloning: bovine; expressed in Chinese hamster ovary CHO-K1 cells
Purification: to near homogeneity

Ahn, K.; Herman, S.B.; Fahnoe, D.C. Soluble human endothelin-converting enzyme-1: expression, purification, and demonstration of pronounced pH sensitivity (1998), Arch. Biochem. Biophys., 359, 258-268.
Organisms: Homo sapiens
Protein: human
Natural substrates and products: big endothelin-1 + H2O -> endothelin + ? (key enzyme in the biosynthesis of the endothelins)
Substrates and products: big endothelin-1 + H2O -> endothelin + ?
Activators (+): captopril (solECE, activity 106.9%)
Inhibitors (-): 1,10-phenanthroline; EDTA; little or no inhibition with captopril; PD 069185; phosphoramidon; thiorphan (50% inhibition of native ECE-1, 70% inhibition of solECE-1)
KM: 0.0027 mM for Big endothelin-1 (pH 6.8, 37°C, ECE-1a); 0.00465 mM for Big endothelin-1 (pH 6.4, 37°C, solECE-1); 0.00751 mM for Big endothelin-1 (pH 6.4, 37°C, ECE-1a); 0.0082 mM for Big endothelin-1 (pH 6.8, 37°C, solECE-1a); 0.01987 mM for Big endothelin-1 (pH 7.1, 37°C, ECE-1a); 0.04831 mM for Big endothelin-1 (pH 7.1, 37°C, solECE-1a)
kcat: 0.00528 s-1 for Big endothelin-1 (pH 6.4, 37°C, ECE-1a); 0.097 s-1 for Big endothelin-1 (pH 6.4, 37°C, solECE-1); 0.112 s-1 for Big endothelin-1 (pH 6.8, 37°C, ECE-1a)
Specific activity: 0.0001799 µmol/min/mg (recombinant enzyme)
Subunits: dimer (2 * 110000, SDS-PAGE, 2 * 107600, MALDI)
Molecular weight: 107600 Da (2 * 110000, SDS-PAGE, 2 * 107600, MALDI); 110000 Da (2 * 110000, SDS-PAGE, 2 * 107600, MALDI); 232000 Da (gel filtration)
pH optimum: 6.1-6.4 (solECE-1); 6.7-6.9 (ECE-1)
pH range: 5.5-6.8 (solECE-1 half-maximal activity at pH 5.7 and pH 6.7); 5.7-7.3 (native ECE-1, half-maximal activity at pH 6.2 and pH 7.0)
Cloning: solECE-1 constructed by fusing the cleavable N-terminalsignal sequence of human alkaline phosphatase in frame with the entire extracellular domain of ECE-1, transfected into CHO-K1 cells
Names used: ECE-1; endothelin-converting enzyme-1; solECE-1

Cronin, N.B.; Wallace, B.A. Do the structures of big ET-1 and big ET-3 adopt a similar overall fold? Consequences for endothelin converting enzyme specificity (1999), Biochemistry, 38, 1721-1726.
Organisms: Homo sapiens
Protein: human
Natural substrates and products: big endothelin-1 + H2O -> endothelin-1 + ? (most potent naturally occurring vasoconstrictor)
Substrates and products: big endothelin-1 + H2O -> endothelin-1 + ?
Names used: ECE-1; endothelin converting enzyme

Korth, P.; Egidy, G.; Parnot, C.; LeMoullec, J.M.; Corvol, P.; Pinet, F. Construction, expression and characterization of a soluble form of human endothelin-converting-enzyme-1 (1997), FEBS Lett., 417, 365-370.
Organisms: Homo sapiens
Protein: human
Natural substrates and products: big endothelin-I + H2O -> endothelin + ? (key enzyme in the biosynthesis of the endothelins)
Substrates and products: big endothelin-I + H2O -> endothelin + ?
Activators (+): chymostatin; E-64; pepstatin A; PMSF
Inhibitors (-): 1,10-phenanthroline; EDTA; not inhibited by thiorphan and captopril; phosphoramidon
Localisation: membrane (integral membrane protein)
Subunits: dimer (2 * 110000-140000, gel filtration, 2 * 115000, isoenzyme sECE, gel filtration)
Molecular weight: 115000 Da (2 * 110000-140000, gel filtration, 2 * 115000, isoenzyme sECE, gel filtration); 250000-300000 Da (gel filtration)
Cloning: sECE, constructed by fusing the cleavable signal peptide of pro-opiomelanocortin in frame to complete extracellular domain of ECE-1, expressed in CHO cells
Names used: ECE-1; endothelin-converting-enzyme-1; sECE

Hasegawa, H.; Hiki, K.; Sawamura, T.; Aoyama, T.; Okamoto, Y.; Miwa, S.; Shimohama, S.; Kimura, J.; Masaki, T. Purification of a novel endothelin-converting enzyme specific for big endothelin-3 (1998), FEBS Lett., 428, 304-308.
Organisms: Bos taurus
Protein: bovine
Natural substrates and products: big endothelin-3 + H2O -> endothelin-3 + ? (specific for this substrate, big-endothelin-1 is no substrate)
Inhibitors (-): enzyme activity unaffected by thiorphan; phosphoramidon
KM: 0.00014 mM for big endothelin-3 (pH 7.0, 37°C)
Localisation: microsome
Molecular weight: 140000 Da (SDS-PAGE)
pH optimum: 6.6
Names used: ECE; ECE-3; Endothelin-converting enzyme

Wallace, E.M.; Moliterni, J.A.; Moskal, M.A.; Neubert, A.D.; Marcopulos, N.; Stamford, L.B.; Trapani, A.J.; Savage, P.; Chou, M.; Jeng, A.Y. Design and synthesis of potent, selective inhibitors of endothelin-converting enzyme (1998), J. Med. Chem., 41, 1513-1523.
Organisms: Homo sapiens
Protein: human
Natural substrates and products: big endothelin-1 + H2O -> endothelin-1 + ? (final step of posttranslational processing of this peptide)
Substrates and products: big endothelin-1 + H2O -> endothelin-1 + ?
Inhibitors (-): (R,R)-5-[(2,4-difluorophenyl)-2-(3,3,3-trifluoro-2-methoxy-2-phenylpropionyl)amino]pent-4-ynoic acid methyl ester; (R,S)-5-[(2,4-difluorophenyl)-2-(3,3,3-trifluoro-2-methoxy-2-phenylpropionyl)amino]pent-4-ynoic acid methyl ester; (S)-2-amino-5-(2,4-difluorophenyl)pent-4-ynoic acid methyl ester; (S)-2-[(tert-butoxycarbonyl)amino]-5-(2,4-difluorophenyl)pent-4-ynoic acid; (S)-2-[(tert-butoxycarbonyl)amino]-5-(2,4-difluorophenyl)pent-4-ynoic acid methyl ester; (S)-2-[(tert-butoxycarbonyl)amino]pent-4-ynoic acid; (S)-3-[5-[1-amino-4-(2-methoxyphenyl)but-3-ynyl]tetrazol-1-yl]propionitrile; (S)-5-(2,4-difluorophenyl)-2-[[(dimethoxyphosphoryl)methyl]amino]pent-4-ynoic acid; (S)-5-(2,4-difluorophenyl)-2-[[(dimethoxyphosphoryl)methyl]amino]pent-4-ynoic acid methyl ester; (S)-[1-[(2-cyanoethyl)-1-H-tetrazol-5-yl]-4-(2-methoxyphenyl)but-3-ynyl]carbamic acid tert-butyl ester; (S)-[1-[(2-cyanoethyl)carbamoyl]-4-(2-methoxyphenyl)but-3-ynyl]carbamic acid tert-butyl ester; (S)-[1-[(2-cyanoethyl)carbamoyl]but-3-ynyl]carbamic acid tert-butyl ester; (S)-[[1-[[(2-biphenyl-4-ylethyl)-carbamoyl]-4-(2-fluorophenyl)but-3-ynyl]amino]methyl]phosphonic acid; (S)-[[[1-[1-(2-cyanoethyl)-1-H-tetrazol-5-yl]-4-(2-methoxyphenyl)but-3-ynyl]amino]methyl] phosphonic acid diphenyl ester; (S)-[[[[4-(2-methoxyphenyl)-1-H-tetrazol-5-yl]but-3-ynyl]amino]methyl] phosphonic acid; (S)-[[[[4-(2-methoxyphenyl)-1-H-tetrazol-5-yl]but-3-ynyl]amino]methyl] phosphonic acid diphenyl ester; (S,S)-2-[5-(2,4-difluorophenyl)-2-[[(dimethoxyphosphoryl)methyl]amino]pent-4-ynoyl]-4-methylpentanoic acid methyl ester; (S,S)-2-[[2-amino-5-(2-chlorophenyl)pent-4-ynoyl]amino]-4-methylpentanoic acid methyl ester; (S,S)-2-[[2-[(tert-butoxycarbonyl)amino]-5-(2-chlorophenyl)pent-4-ynoyl]-amino]-4-methylpentanoic acid methyl ester; (S,S)-2-[[2-[(tert-butoxycarbonyl)amino]pent-4-ynoyl]-amino]-4-methylpentanoic acid methyl ester; (S,S)-2-[[5-(2,4-difluorophenyl)-2-[(phosphonomethyl)amino]pent-4-ynoyl]amino]-4-methylpentanoic acid; (S,S)-2-[[5-(2-chlorophenyl)-2-[(phosphonomethyl)amino]pent-4-ynoyl]amino]-4-methylpentanoic acid; (S,S)-2-[[5-(2-chlorophenyl)-2-[[(dimethoxyphosphoryl)-methyl]amino]pent-4-ynoyl]amino]-4-methylpentanoic acid methyl ester; (S,S)-2-[[5-(2-fluorophenyl)-2-[(phosphonomethyl)-amino]pent-4-ynoyl]amino]-4-methyl pentanoic acid; (S,S)-2-[[5-(3-fluorophenyl)-2-[(phosphonomethyl)-amino]pent-4-ynoyl]amino]-4-methyl pentanoic acid; (S,S)-5-phenyl-2-[(3,3,3-trifluoro-2-methoxy-2-phenylpropionyl)amino]pent-4-ynoic acid (2-cyanoethyl)amide; 2-[(tert-butoxycarbonyl)amino]-5-(2,4-difluorophenyl)pent-4-ynoic acid methyl ester; cyclohexyl-2-[[5-(2,4-difluorophenyl)-2-[(phosphonomethyl)-amino]pent-4-ynoyl]amino]propionic acid
Application: medicine (elevated plasma levels of endothelin-1 found in several diseases like asthma, hypertension, cerebral vacospasm, congestive heart failure and chronic and acute renal failure, blockade of the ET-1 system could have therapeutic utility)
Names used: ECE-1; Endothelin-converting enzyme

Bur, D.; Dale, G.E.; Oefner, C. A three-dimensional model of endothelin-converting enzyme (ECE) based on the X-ray structure of neutral endopeptidase 24.11 (NEP) (2001), Protein Eng., 14, 337-341.
Organisms: Homo sapiens
Protein: human
Natural substrates and products: preendothelin + H2O -> endothelin + ?
Metals and ions: Zn2+ (zinc-dependent)
Inhibitors (-): phosphoramidon
Localisation: membrane (anchored to the plasma membrane)
Subunits: dimer
Application: medicine (design of new potent and selective inhibitors might eventually lead to drugs against hypertension)
Names used: ECE; ECE-1; Endothelin-converting enzyme; endothelin-converting enzyme 1; hECE-1

Brands, M.; Ergueden, J.K.; Hashimoto, K.; Heimbach, D.; Schroeder, C.; Siegel, S.; Stasch, J.P.; Weigand, S. Novel, selective indole-based ECE inhibitors: lead optimization via solid-phase and classical synthesis (2005), Bioorg. Med. Chem. Lett., 15, 4201-4205.
Organisms: Homo sapiens
Inhibitors (-): 1-(2,6-difluorobenzyl)-5-[(3,3-dimethylbutanoyl)amino]-N-phenyl-1H-indole-2-carboxamide (IC50: 0.00065 mM); 1-(2-fluorobenzyl)-5-[[(1-methylcyclopentyl)acetyl]amino]-N-phenyl-1H-indole-2-carboxamide (IC50: 0.00012 mM); 1-(cyclohexylmethyl)-5-[(3,3-dimethylbutanoyl)amino]-N-phenyl-1H-indole-2-carboxamide (IC50: 0.00086 mM); 4-[([5-[(2,2-dimethylpropyl)carbamoyl]-1-(2-fluorobenzyl)-1H-indol-2-yl]carbonyl)amino]benzoic acid (IC50: 0.00039 mM); 5-[(3,3-dimethylbutanethioyl)amino]-1-(2-fluorobenzyl)-N-phenyl-1H-indole-2-carboxamide (IC50: 0.00066 mM); 5-[(3,3-dimethylbutanoyl)amino]-1-(2-fluorobenzyl)-N-phenyl-1H-indole-2-carboxamide (IC50: 0.00022 mM); 5-[(3,3-dimethylbutanoyl)amino]-1-(2-methylbenzyl)-N-phenyl-1H-indole-2-carboxamide (IC50: 0.003 mM); 5-[(3,3-dimethylbutanoyl)amino]-1-[(2-methyl-1,3-thiazol-4-yl)methyl]-N-phenyl-1H-indole-2-carboxamide (IC50: 0.0022 mM); 5-[(3,3-dimethylbutanoyl)amino]-N,1-diphenyl-1H-indole-2-carboxamide (IC50: 0.0059 mM); 5-[(3,3-dimethylbutanoyl)amino]-N-phenyl-1-(2-phenylethyl)-1H-indole-2-carboxamide (IC50: 0.0051 mM); 5-[(3,3-dimethylbutanoyl)amino]-N-phenyl-1-[2-(trifluoromethyl)benzyl]-1H-indole-2-carboxamide (IC50: 0.00017 mM); 5-[(4,4-dimethylpentanoyl)amino]-1-(2-fluorobenzyl)-N-phenyl-1H-indole-2-carboxamide (IC50: 0.00074 mM); 5-[(bicyclo[2.2.1]hept-2-ylacetyl)amino]-1-(2-fluorobenzyl)-N-phenyl-1H-indole-2-carboxamide (IC50: 0.0003 mM); 5-[(cyclopentylacetyl)amino]-1-(2-fluorobenzyl)-N-phenyl-1H-indole-2-carboxamide (IC50: 0.0064 mM); 5-[([5-[(2,2-dimethylpropyl)carbamoyl]-1-(2-fluorobenzyl)-1H-indol-2-yl]carbonyl)amino]pyridine-3-carboxylic acid (IC50: 0.074 mM); 5-[[(2,2-dimethylpropyl)sulfonyl]amino]-1-(2-fluorobenzyl)-N-phenyl-1H-indole-2-carboxamide (IC50: 0.0067 mM); N-(2,2-dimethylpropyl)-1-(2-fluorobenzyl)-2-(3-phenyl-1,2,4-oxadiazol-5-yl)-1H-indole-5-carboxamide (IC50: 0.01 mM); N-(2,2-dimethylpropyl)-1-(2-fluorobenzyl)-2-[(phenylamino)methyl]-1H-indole-5-carboxamide (IC50: 0.01 mM); N2-(4-carbamoylphenyl)-N5-(2,2-dimethylpropyl)-1-(2-fluorobenzyl)-1H-indole-2,5-dicarboxamide (IC50: 0.00022 mM); N2-(5-aminopyridin-2-yl)-N5-(2,2-dimethylpropyl)-1-(2-fluorobenzyl)-1H-indole-2,5-dicarboxamide (IC50: 0.0012 mM); N2-(6-aminopyridin-3-yl)-N5-(2,2-dimethylpropyl)-1-(2-fluorobenzyl)-1H-indole-2,5-dicarboxamide (IC50: 0.00017 mM); N2-(6-chloropyridin-3-yl)-N5-(2,2-dimethylpropyl)-1-(2-fluorobenzyl)-1H-indole-2,5-dicarboxamide (IC50: 0.00044 mM); N2-[4-(dimethylcarbamoyl)phenyl]-N5-(2,2-dimethylpropyl)-1-(2-fluorobenzyl)-1H-indole-2,5-dicarboxamide (IC50: 0.00021 mM); N2-[4-[(butylsulfonyl)amino]phenyl]-N5-(2,2-dimethylpropyl)-1-(2-fluorobenzyl)-1H-indole-2,5-dicarboxamide (IC50: 0.0002 mM); N2-[6-(acetylamino)pyridin-3-yl]-N5-(2,2-dimethylpropyl)-1-(2-fluorobenzyl)-1H-indole-2,5-dicarboxamide (IC50: 0.00013 mM); N5-(2,2-dimethylpropyl)-1-(2-fluorobenzyl)-N2-(3-[[4-(methylsulfamoyl)phenyl]carbamoyl]phenyl)-1H-indole-2,5-dicarboxamide (IC50: 0.00015 mM); N5-(2,2-dimethylpropyl)-1-(2-fluorobenzyl)-N2-1,3,4-thiadiazol-2-yl-1H-indole-2,5-dicarboxamide (IC50: 0.0023 mM); N5-(2,2-dimethylpropyl)-1-(2-fluorobenzyl)-N2-1H-pyrazol-3-yl-1H-indole-2,5-dicarboxamide (IC50: 0.01 mM); N5-(2,2-dimethylpropyl)-1-(2-fluorobenzyl)-N2-phenyl-1H-indole-2,5-dicarboxamide (IC50: 0.007 mM; IC50: 0.01 mM); N5-(2,2-dimethylpropyl)-1-(2-fluorobenzyl)-N2-pyridin-3-yl-1H-indole-2,5-dicarboxamide (IC50: 0.00085 mM); N5-(2,2-dimethylpropyl)-1-(2-fluorobenzyl)-N2-[3-[(4-sulfamoylphenyl)carbamoyl]phenyl]-1H-indole-2,5-dicarboxamide (IC50: 0.000039 mM); N5-(2,2-dimethylpropyl)-1-(2-fluorobenzyl)-N2-[5-[(4-methylpiperazin-1-yl)carbonyl]pyridin-3-yl]-1H-indole-2,5-dicarboxamide (IC50: 0.09 mM)
IC50: 0.000039 mM for N5-(2,2-dimethylpropyl)-1-(2-fluorobenzyl)-N2-[3-[(4-sulfamoylphenyl)carbamoyl]phenyl]-1H-indole-2,5-dicarboxamide (IC50: 0.000039 mM); 0.00012 mM for 1-(2-fluorobenzyl)-5-[[(1-methylcyclopentyl)acetyl]amino]-N-phenyl-1H-indole-2-carboxamide (IC50: 0.00012 mM); 0.00013 mM for N2-[6-(acetylamino)pyridin-3-yl]-N5-(2,2-dimethylpropyl)-1-(2-fluorobenzyl)-1H-indole-2,5-dicarboxamide (IC50: 0.00013 mM); 0.00015 mM for N5-(2,2-dimethylpropyl)-1-(2-fluorobenzyl)-N2-(3-[[4-(methylsulfamoyl)phenyl]carbamoyl]phenyl)-1H-indole-2,5-dicarboxamide (IC50: 0.00015 mM); 0.00017 mM for 5-[(3,3-dimethylbutanoyl)amino]-N-phenyl-1-[2-(trifluoromethyl)benzyl]-1H-indole-2-carboxamide (IC50: 0.00017 mM); 0.00017 mM for N2-(6-aminopyridin-3-yl)-N5-(2,2-dimethylpropyl)-1-(2-fluorobenzyl)-1H-indole-2,5-dicarboxamide (IC50: 0.00017 mM); 0.0002 mM for N2-[4-[(butylsulfonyl)amino]phenyl]-N5-(2,2-dimethylpropyl)-1-(2-fluorobenzyl)-1H-indole-2,5-dicarboxamide (IC50: 0.0002 mM); 0.00021 mM for N2-[4-(dimethylcarbamoyl)phenyl]-N5-(2,2-dimethylpropyl)-1-(2-fluorobenzyl)-1H-indole-2,5-dicarboxamide (IC50: 0.00021 mM); 0.00022 mM for 5-[(3,3-dimethylbutanoyl)amino]-1-(2-fluorobenzyl)-N-phenyl-1H-indole-2-carboxamide (IC50: 0.00022 mM); 0.00022 mM for N2-(4-carbamoylphenyl)-N5-(2,2-dimethylpropyl)-1-(2-fluorobenzyl)-1H-indole-2,5-dicarboxamide (IC50: 0.00022 mM); 0.0003 mM for 5-[(bicyclo[2.2.1]hept-2-ylacetyl)amino]-1-(2-fluorobenzyl)-N-phenyl-1H-indole-2-carboxamide (IC50: 0.0003 mM); 0.00039 mM for 4-[([5-[(2,2-dimethylpropyl)carbamoyl]-1-(2-fluorobenzyl)-1H-indol-2-yl]carbonyl)amino]benzoic acid (IC50: 0.00039 mM); 0.00044 mM for N2-(6-chloropyridin-3-yl)-N5-(2,2-dimethylpropyl)-1-(2-fluorobenzyl)-1H-indole-2,5-dicarboxamide (IC50: 0.00044 mM); 0.00065 mM for 1-(2,6-difluorobenzyl)-5-[(3,3-dimethylbutanoyl)amino]-N-phenyl-1H-indole-2-carboxamide (IC50: 0.00065 mM); 0.00066 mM for 5-[(3,3-dimethylbutanethioyl)amino]-1-(2-fluorobenzyl)-N-phenyl-1H-indole-2-carboxamide (IC50: 0.00066 mM); 0.00074 mM for 5-[(4,4-dimethylpentanoyl)amino]-1-(2-fluorobenzyl)-N-phenyl-1H-indole-2-carboxamide (IC50: 0.00074 mM); 0.00085 mM for N5-(2,2-dimethylpropyl)-1-(2-fluorobenzyl)-N2-pyridin-3-yl-1H-indole-2,5-dicarboxamide (IC50: 0.00085 mM); 0.00086 mM for 1-(cyclohexylmethyl)-5-[(3,3-dimethylbutanoyl)amino]-N-phenyl-1H-indole-2-carboxamide (IC50: 0.00086 mM); 0.0012 mM for N2-(5-aminopyridin-2-yl)-N5-(2,2-dimethylpropyl)-1-(2-fluorobenzyl)-1H-indole-2,5-dicarboxamide (IC50: 0.0012 mM); 0.0022 mM for 5-[(3,3-dimethylbutanoyl)amino]-1-[(2-methyl-1,3-thiazol-4-yl)methyl]-N-phenyl-1H-indole-2-carboxamide (IC50: 0.0022 mM); 0.0023 mM for N5-(2,2-dimethylpropyl)-1-(2-fluorobenzyl)-N2-1,3,4-thiadiazol-2-yl-1H-indole-2,5-dicarboxamide (IC50: 0.0023 mM); 0.003 mM for 5-[(3,3-dimethylbutanoyl)amino]-1-(2-methylbenzyl)-N-phenyl-1H-indole-2-carboxamide (IC50: 0.003 mM); 0.0051 mM for 5-[(3,3-dimethylbutanoyl)amino]-N-phenyl-1-(2-phenylethyl)-1H-indole-2-carboxamide (IC50: 0.0051 mM); 0.0059 mM for 5-[(3,3-dimethylbutanoyl)amino]-N,1-diphenyl-1H-indole-2-carboxamide (IC50: 0.0059 mM); 0.0064 mM for 5-[(cyclopentylacetyl)amino]-1-(2-fluorobenzyl)-N-phenyl-1H-indole-2-carboxamide (IC50: 0.0064 mM); 0.0067 mM for 5-[[(2,2-dimethylpropyl)sulfonyl]amino]-1-(2-fluorobenzyl)-N-phenyl-1H-indole-2-carboxamide (IC50: 0.0067 mM); 0.007 mM for N5-(2,2-dimethylpropyl)-1-(2-fluorobenzyl)-N2-phenyl-1H-indole-2,5-dicarboxamide (IC50: 0.007 mM); 0.01 mM for N5-(2,2-dimethylpropyl)-1-(2-fluorobenzyl)-N2-phenyl-1H-indole-2,5-dicarboxamide (IC50: 0.01 mM); 0.01 mM for N5-(2,2-dimethylpropyl)-1-(2-fluorobenzyl)-N2-1H-pyrazol-3-yl-1H-indole-2,5-dicarboxamide (IC50: 0.01 mM); 0.01 mM for N-(2,2-dimethylpropyl)-1-(2-fluorobenzyl)-2-[(phenylamino)methyl]-1H-indole-5-carboxamide (IC50: 0.01 mM); 0.01 mM for N-(2,2-dimethylpropyl)-1-(2-fluorobenzyl)-2-(3-phenyl-1,2,4-oxadiazol-5-yl)-1H-indole-5-carboxamide (IC50: 0.01 mM); 0.074 mM for 5-[([5-[(2,2-dimethylpropyl)carbamoyl]-1-(2-fluorobenzyl)-1H-indol-2-yl]carbonyl)amino]pyridine-3-carboxylic acid (IC50: 0.074 mM)
IC50: 0.09 mM for N5-(2,2-dimethylpropyl)-1-(2-fluorobenzyl)-N2-[5-[(4-methylpiperazin-1-yl)carbonyl]pyridin-3-yl]-1H-indole-2,5-dicarboxamide (IC50: 0.09 mM)
Names used: ECE-1; endothelin-converting enzyme-1

Awano, S.; Dawson, L.A.; Hunter, A.R.; Turner, A.J.; Usmani, B.A. Endothelin system in oral squamous carcinoma cells: specific siRNA targeting of ECE-1 blocks cell proliferation (2006), Int. J. Cancer, 118, 1645-1652.
Organisms: Homo sapiens
Inhibitors (-): specific ECE-1 inhibitor (in the presence of 0.001 M ECE-1 inhibitor, cell number was effectively reduced to ~70% of control)
Source tissue: oral squamous cell carcinoma cell line
Names used: ECE-1; endothelin-converting enzyme-1

Gokhale, N.H.; Cowan, J.A. Metallopeptide-promoted inactivation of angiotensin-converting enzyme and endothelin-converting enzyme 1: Toward dual-action therapeutics (2006), J. Biol. Inorg. Chem., 11, 937-947.
Organisms: Homo sapiens
Substrates and products: M7-methoxycoumarin-4-ylacetyl-Arg-Pro-Pro-Gly-Phe-Ser-Ala-Phe-Lys(2,4-dinitrophenyl)-OH + H2O -> ?
Inhibitors (-): Co3+-ATCUN complex; [KGHK-Cu]+; [Lys-Gly-His-Lys-Co(NH3)2]2+ (metallopeptide); [Lys-Gly-His-Lys-Cu]+ (metallopeptide, IC50: 0.0049 mM under hydrolytic condtions)
Ki: 0.00207 mM for [KGHK-Cu]+
IC50: 0.0049 mM for [Lys-Gly-His-Lys-Cu]+ (metallopeptide, IC50: 0.0049 mM under hydrolytic condtions)
Names used: ECE-1

Trapani, A.J.; Beil, M.E.; Bruseo, C.W.; Savage, P.; Firooznia, F.; Jeng, A.Y. CGS 35601 and its orally active prodrug CGS 37808 as triple inhibitors of endothelin-converting enzyme-1, neutral endopeptidase 24.11, and angiotensin-converting enzyme (2004), J. Cardiovasc. Pharmacol., 44, S211-S215.
Organisms: Homo sapiens
Inhibitors (-): L-tryptophan, N-[[1-[[(2S)-2-(acetylthio)-4-methyl-1 oxopentyl]amino]cyclopentyl]-carbonyl]-methyl ester (CGS 37808, at an oral dose of 10 mgEq per kg, CGS 37808 produced 71% and 67% inhibition of the big ET-1 pressor response at 30 and 120 min, respectively); L-tryptophan, N-[[1-[[(2S)-2-mercapto-4-methyl-1-oxopentyl]amino]-cyclopentyl]carbonyl] (CGS 35601, IC50: 55 nM)
IC50: 0.000055 mM for L-tryptophan, N-[[1-[[(2S)-2-mercapto-4-methyl-1-oxopentyl]amino]-cyclopentyl]carbonyl] (CGS 35601, IC50: 55 nM)
Cloning: expressed in Chinese hamster ovary cells
Names used: ECE-1; endothelin-converting enzyme-1

Berger, Y.; Dehmlow, H.; Blum-Kaelin, D.; Kitas, E.A.; Loeffler, B.M.; Aebi, J.D.; Juillerat-Jeanneret, L. Endothelin-converting enzyme-1 inhibition and growth of human glioblastoma cells (2005), J. Med. Chem., 48, 483-498.
Organisms: Homo sapiens
Inhibitors (-): (2S,4R)-2-[(2,5-difluorobenzylamino)methyl]-4-mercaptopyrrolidine-1-carboxylic acid isopropyl ester (IC50: 0.00109 mM); (2S,4R)-2-[2-[[4-mercapto-1-(naphthalene-2-sulfonyl)-pyrrolidine-2-carbonyl]methylamino]acetylamino]-benzoic acid methyl ester (IC50: 0.01089 mM); (2S,4R)-4-acetylsulfanyl-2-(2,4,5-trifluorobenzyloxymethyl)pyrrolidine-1-carboxylic acid 2,3-dihydrobenzo-[1,4]dioxin-5-yl ester (IC50: 0.0000765 mM); (2S,4R)-4-acetylsulfanyl-2-(2,4,5-trifluorobenzyloxymethyl)pyrrolidine-1-carboxylic acid 2-methoxycarbonylphenylester (IC50: 0.0000215 mM); (2S,4R)-4-mercapto-1-(naphthalene-2-sulfonyl)pyrrolidine-2-carboxylic acid N-methyl-N-(4-methylphenylsulfonyl)hydrazide (IC50: 0.00253 mM); (2S,4R)-4-mercapto-2-(2,4,5-trifluorobenzyloxymethyl)-pyrrolidine-1-carboxylic acid 2,3-dihydrobenzo[1,4]-dioxin-5-yl ester (IC50: 0.000137 mM); (2S,4R)-4-mercapto-2-(2,4,5-trifluorobenzyloxymethyl)-pyrrolidine-1-carboxylic acid 2-ethoxycarbonylphenylester (IC50: 0.000067 mM); (2S,4R)-5-[(2,5-difluorobenzylamino)methyl]-1-(5-propylpyrimidin-2-yl)pyrrolidine-3-thiol (IC50: 0.0000729 mM); (3R,5S)-1-(5-propylpyrimidin-2-yl)-5-(2,4,5-trifluorobenzyloxymethyl)pyrrolidine-3-thiol trifluoroacetate (IC50: 0.0000198 mM); benzoylsulfanyl-2-(2,4,5-trifluorobenzyloxymethyl)-pyrrolidine-1-carboxylic acid 2,3-dihydrobenzo[1,4]-dioxin-5-yl ester (IC50: 0.0004805 mM)
IC50: 0.0000198 mM for (3R,5S)-1-(5-propylpyrimidin-2-yl)-5-(2,4,5-trifluorobenzyloxymethyl)pyrrolidine-3-thiol trifluoroacetate (IC50: 0.0000198 mM); 0.0000215 mM for (2S,4R)-4-acetylsulfanyl-2-(2,4,5-trifluorobenzyloxymethyl)pyrrolidine-1-carboxylic acid 2-methoxycarbonylphenylester (IC50: 0.0000215 mM); 0.000067 mM for (2S,4R)-4-mercapto-2-(2,4,5-trifluorobenzyloxymethyl)-pyrrolidine-1-carboxylic acid 2-ethoxycarbonylphenylester (IC50: 0.000067 mM); 0.0000729 mM for (2S,4R)-5-[(2,5-difluorobenzylamino)methyl]-1-(5-propylpyrimidin-2-yl)pyrrolidine-3-thiol (IC50: 0.0000729 mM); 0.0000765 mM for (2S,4R)-4-acetylsulfanyl-2-(2,4,5-trifluorobenzyloxymethyl)pyrrolidine-1-carboxylic acid 2,3-dihydrobenzo-[1,4]dioxin-5-yl ester (IC50: 0.0000765 mM); 0.000137 mM for (2S,4R)-4-mercapto-2-(2,4,5-trifluorobenzyloxymethyl)-pyrrolidine-1-carboxylic acid 2,3-dihydrobenzo[1,4]-dioxin-5-yl ester (IC50: 0.000137 mM); 0.0004805 mM for benzoylsulfanyl-2-(2,4,5-trifluorobenzyloxymethyl)-pyrrolidine-1-carboxylic acid 2,3-dihydrobenzo[1,4]-dioxin-5-yl ester (IC50: 0.0004805 mM); 0.00109 mM for (2S,4R)-2-[(2,5-difluorobenzylamino)methyl]-4-mercaptopyrrolidine-1-carboxylic acid isopropyl ester (IC50: 0.00109 mM); 0.00253 mM for (2S,4R)-4-mercapto-1-(naphthalene-2-sulfonyl)pyrrolidine-2-carboxylic acid N-methyl-N-(4-methylphenylsulfonyl)hydrazide (IC50: 0.00253 mM); 0.01089 mM for (2S,4R)-2-[2-[[4-mercapto-1-(naphthalene-2-sulfonyl)-pyrrolidine-2-carbonyl]methylamino]acetylamino]-benzoic acid methyl ester (IC50: 0.01089 mM)
Source tissue: umbilical vein endothelial cell line
Names used: ECE-1; endothelin-converting enzyme-1

Dibas, A.; Prasanna, G.; Yorio, T. Characterization of endothelin-converting enzyme activities in ARPE-19 cells, a human retinal pigmented epithelial cell line (2005), J. Ocul. Pharmacol. Ther., 21, 196-204.
Organisms: Homo sapiens
Inhibitors (-): 1,10-phenanthroline (1 mM, inhibition of ECE-1 activity); acidification to pH 6.4 inhibits plasma membrane ECE activity; phosphoramidon (0.1 M, 35% inhibition of ECE-1 activity); thiorphan (1 mM, inhibition of ECE-1 activity)
Localisation: plasma membrane
Source tissue: retinal pigment epithelium cell line
Names used: ECE-1; endothelin-converting enzyme-1

Hanessian, S.; Gauchet, C.; Charron, G.; Marin, J.; Nakache, P. Design and synthesis of diversely substituted azacyclic inhibitors of endothelin converting enzyme (2006), J. Org. Chem., 71, 2760-2778.
Organisms: Homo sapiens
Inhibitors (-): (2R,3R,4R,5R)-(2S)-(4-[2-(1,3-dioxo-1H,3H-benzo[de]isoquinolin-2-yl)ethyl]-3-isobutyl-5-phosphonopyrrolidine-2-carbonyl-amino)-3-(1H-indol-3-yl)propionic acid (0.01 mM, 91% inhibition of enzyme activity); (2R,4S,5R,6R)-(2S)-(5-[2-(1,3-dioxo-1H,3H-benzo[de]isoquinolin-2-yl)ethyl]-4-isobutyl-6-phosphonopiperidine-2-carbonyl-amino)-3-(1H-indol-3-yl)propionic acid (0.01 mM, 98% inhibition of enzyme activity)
Names used: ECE; Endothelin-converting enzyme

Klipper, E.; Gilboa, T.; Levy, N.; Kisliouk, T.; Spanel-Borowski, K.; Meidan, R. Characterization of endothelin-1 and nitric oxide generating systems in corpus luteum-derived endothelial cells (2004), Reproduction, 128, 463-473.
Organisms: Homo sapiens
Source tissue: endothelial cell
Purification: Sepharose 4B column affinity chromatography
Names used: ECE-1; ET converting enzyme

Raoch, V.; Martinez-Miguel, P.; Arribas-Gomez, I.; Rodriguez-Puyol, M.; Rodriguez-Puyol, D.; Lopez-Ongil, S. The peptidase inhibitor CGS-26303 increases endothelin converting enzyme-1 expression in endothelial cells through accumulation of big endothelin-1 (2007), Br. J. Pharmacol., 152, 313-322.
Organisms: Bos taurus
Natural substrates and products: big endothelin-1 + H2O -> endothelin-1 + ? (activation)
Metals and ions: Mg2+
Activators (+): the peptidase inhibitor CGS-26303, bigendothelin-1, and phosphoramidon, though not thiorphan, a neutral endopeptidase inhibitor, increase endothelin converting enzyme-1 expression in endothelial cells through accumulation of big endothelin-1, CGS-26303 and big endothelin increase ECE-1 promoter activity, the stimulation is abolished by cycloheximide, overview
Inhibitors (-): CGS-26303 (specific, complete inhibition at 0.025 mM); CGS-35066 (a selective ECE-1 inhibitor, mimicks the effects of CGS-26303); neither exogenously added ET-1 nor the blockade of the receptors with bosentan modifies ECE-1 protein, overview; phosphoramidon (complete inhibition at 0.1 mM)
Source tissue: aorta; endothelial cell
pH optimum: 7.5 (assay at)
Temperature optimum: 37 °C (assay at)
Names used: ECE-1; endothelin-converting enzyme-1

Smollich, M.; Goette, M.; Yip, G.W.; Yong, E.S.; Kersting, C.; Fischgraebe, J.; Radke, I.; Kiesel, L.; Wuelfing, P. On the role of endothelin-converting enzyme-1 (ECE-1) and neprilysin in human breast cancer (2007), Breast Cancer Res. Treat., 106, 361-369.
Organisms: Homo sapiens
Natural substrates and products: big endothelin-1 + H2O -> endothelin-1 + ? (ECE-1 inhibition in MCF-7 breast cancer cells leads to a significantly decreased ET-1 expression and reduced cell invasiveness, overview)
Substrates and products: big endothelin-1 + H2O -> endothelin-1 + ? (activation)
Metals and ions: Zn2+ (ECE-1 belongs to the neprilysin family of zinc metallopeptidases)
Inhibitors (-): RO 67-7447 (i.e. (2S,4R)-4-mercapto-2-(2,4,5-trifluoro-benzyloxymethyl)-pyrrolidine-1-carboxylic acid 2-methoxycarbonyl-phenyl ester, a selective ECE-1 inhibitor)
Localisation: membrane (ECE-1 is a type II membrane protease)
Source tissue: breast carcinoma cell (ECE-1 overexpression, immunohistochemic ECE-1 expression analysis of 600 different samples, the expression of ECE-1 is correlated to VEGF expression, overview); MCF-7 cell
Names used: ECE-1; endothelin-converting enzyme-1; ECE-1 is a type II membrane protease belonging to the neprilysin family of zinc metallopeptidases

Roosterman, D.; Kempkes, C.; Cottrell, G.S.; Padilla, B.E.; Bunnett, N.W.; Turck, C.W.; Steinhoff, M. Endothelin-converting enzyme-1 degrades internalized somatostatin-14 (2008), Endocrinology, 149, 2200-2207.
Organisms: Homo sapiens
Substrates and products: activity with octreotide; Somatostatin-14 + H2O -> ? (i.e. SST-14, degradation of rat substrate internalized via recombinantly expressed somatostatin receptor subtype sst2A into HEK-293 cells)
Inhibitors (-): prevention of acidification of endosomes using bafilomycin A1 inhibits the degradation of internalized somatostatin-14; SM-19712 (a specific ECE-1 inhibitor)
Localisation: endosome (early endosomes from sequestration of recombinant somatostatin receptor subtype 2A, sst2A, in HEK-293 cells after induction by somatostatin-14 or octreotide, co-localization od ECE-1 and sst2A, overview)
Source tissue: HEK-293 cell
pH optimum: 7.4 (assay at)
Temperature optimum: 37 °C (assay at)
Names used: ECE-1; endothelin-converting enzyme-1